A mathematical model


Rules and equations
- d(C1)/dt = PS / V1 * (C2 - C1) * 0.0166667
- d(C2)/dt = PS / V2 * (C2 - C1) * (-0.0166667)
- analyticC1 = 1 / (V1 + V2) * (C20 * V2 + C10 * V1 + V2 * (C10 - C20) * Exponential)
- analyticC2 = 1 / (V1 + V2) * (C20 * V2 + C10 * V1 - V1 * (C10 - C20) * Exponential)
- Exponential = exp(PS * (V1 + V2) * time / (V1 * V2) * (-0.0166667))

Parameters
C20 = 0.5 mM; C10 = 1.5 mM; C2 mM; C1 mM; PS = 5 ml/(g*min); V2 = 0.15 ml/g; V1 = 0.05 ml/g

Initial assignments
- C1 = C10
- C2 = C20

This is Comp2Exchange_0 (Physiome JSim model).



MODEL NUMBER: 0245 MODEL NAME: Comp2Exchange SHORT DESCRIPTION: Models two compartments with a single substance passively exchanging between the two compartments. END OF MODEL FIGURE:
+----------+ +----------+ | C1 | PS | C2 | | |<-------->| | | V1 | | V2 | +----------+ +----------+
DETAILED DESCRIPTION:
This is a model of two compartments, one with volume V1 and initial concentration C10, and the other with volume V2 and concentration C20. The two compartments exchange material at a rate PS. PS is the product of the permeability multiplying the surface area. The exchange is passive and equal in both directions in this model.
KEY WORDS:
Course, compartment, compartmental, tutorial, exchange, multiple compartments, flux, steady state
REFERENCES: None.
REVISION HISTORY:
JSim SOFTWARE COPYRIGHT AND REQUEST FOR ACKNOWLEDGMENT OF USE:
JSim software was developed with support from NIH grants HL088516, and HL073598. Please cite these grants in any publication for which this software is used and send one reprint of published abstracts or articles to the address given below. Academic use is unrestricted. Software may be copied so long as this copyright notice is included.
Contact Information:
The National Simulation Resource, Director J. B. Bassingthwaighte, Department of Bioengineering, University of Washington, Seattle, WA 98195-5061